# Neratinib (USAN/INN)
KEGG drug D08950

## Properties
- Formula: C30H29ClN6O3
- Exact mass: 556.1990
- Mol weight: 557.04

## Efficacy
- Antineoplastic, Receptor tyrosine kinase inhibitor

## Targets
- EGFR
- ERBB2 (HER2, CD340)
- ERBB4 (HER4)

## Pathways of the targets
- EGFR tyrosine kinase inhibitor resistance (hsa01521)
- ErbB signaling pathway (hsa04012)
- Pathways in cancer (hsa05200)
- Breast cancer (hsa05224)

## Metabolism
- Enzyme: CYP3A4; FMO

## Class
- Antineoplastic
- DG01918  Tyrosine kinase inhibitor
- DG01917  Receptor tyrosine kinase inhibitor
- DG03158  HER2 inhibitor
- Metabolizing enzyme substrate
- DG01633  CYP3A/CYP3A4 substrate
- DG02913  CYP3A4 substrate
- DG03306  FMO substrate

## Classification
- Anatomical Therapeutic Chemical (ATC) classification > L ANTINEOPLASTIC AND IMMUNOMODULATING AGENTS > L01 ANTINEOPLASTIC AGENTS > L01E PROTEIN KINASE INHIBITORS > L01EH Human epidermal growth factor receptor 2 (HER2) tyrosine kinase inhibitors > L01EH02 Neratinib
- Drug groups > Antineoplastic > DG01918  Tyrosine kinase inhibitor > DG01917  Receptor tyrosine kinase inhibitor > DG03158  HER2 inhibitor > DG02303  Neratinib
- Drug groups > Metabolizing enzyme substrate > DG01633  CYP3A/CYP3A4 substrate > DG02913  CYP3A4 substrate > DG02303  Neratinib
- Drug groups > Metabolizing enzyme substrate > DG03306  FMO substrate > DG02303  Neratinib
- Target-based classification of drugs > Protein kinases > Receptor tyrosine kinases (RTK) > EGFR family > EGFR
- Target-based classification of drugs > Protein kinases > Receptor tyrosine kinases (RTK) > EGFR family > ERBB2 (HER2, CD340)
- Target-based classification of drugs > Protein kinases > Receptor tyrosine kinases (RTK) > EGFR family > ERBB4 (HER4)
- Drug metabolizing enzymes and transporters [br08309.html] > Drug metabolizing enzymes

## Comment
- ATC code: L01EH02
- Chemical structure group: DG02303
- Product (DG02303): D10898<US>

## Cross-references
- CAS: 698387-09-6
- PubChem: 96025633
- ChEBI: 61397
- LigandBox: D08950
- J-GLOBAL: J2.688.659G
